transketolase
Rhea reaction RHEA:27626

Enzyme classification: EC 2.2.1.1, transketolase
Equation: D-erythrose 4-phosphate + D-xylulose 5-phosphate = beta-D-fructose 6-phosphate + D-glyceraldehyde 3-phosphate
Participants:
- D-erythrose 4-phosphate [D-erythrose 4-phosphate(2−)]: CHEBI:16897; formula C4H7O7P, charge -2; SMILES O=C[C@H](O)[C@H](O)COP(=O)([O-])[O-]
- D-xylulose 5-phosphate [D-xylulose 5-phosphate(2−)]: CHEBI:57737; formula C5H9O8P, charge -2; SMILES O=C(CO)[C@@H](O)[C@H](O)COP(=O)([O-])[O-]
- beta-D-fructose 6-phosphate [β-D-fructofuranose 6-phosphate(2−)]: CHEBI:57634; formula C6H11O9P, charge -2; SMILES O=P([O-])([O-])OC[C@H]1O[C@](O)(CO)[C@@H](O)[C@@H]1O
- D-glyceraldehyde 3-phosphate [D-glyceraldehyde 3-phosphate(2−)]: CHEBI:59776; formula C3H5O6P, charge -2; SMILES O=C[C@H](O)COP(=O)([O-])[O-]
Reaction SMILES (left to right): [H]C(=O)[C@H](O)[C@H](O)COP(=O)([O-])[O-].O=C(CO)[C@@H](O)[C@H](O)COP(=O)([O-])[O-]>>O=P([O-])([O-])OC[C@H]1O[C@](O)(CO)[C@@H](O)[C@@H]1O.[H]C(=O)[C@H](O)COP(=O)([O-])[O-]
Status: approved, chemically balanced.
Gene Ontology function: GO:0004802 transketolase activity
Cross-references: Reactome R-HSA-71335.5; Reactome R-HSA-163751.5; EcoCyc 2TRANSKETO-RXN; MetaCyc 2TRANSKETO-RXN; KEGG R01830
Comment: Published in: "Fructose and erythrose metabolism in Alcaligenes faecalis." Domagk, G.F. and Horecker, B.L. Arch. Biochem. Biophys. 109 (1965) 342–349.
